naphthalene degradation (aerobic) (MetaCyc pathway)

6 reactions in ModelSEED biochemistry, ordered through shared intermediates.

1. H2O + NAD + Salicylaldehyde => NADH + 2 H+ + SALC
  salicylaldehyde:NAD+ oxidoreductase, rxn02107; EC 1.2.1.-, 1.2.1.65; dG'0 -8.5 +/- 0.4 kcal/mol (eQuilibrator)
2. NADH + O2 + H+ + Naphthalene => NAD + cis-1,2-Dihydronaphthalene-1,2-diol
  naphthalene,NADH:oxygen oxidoreductase (1,2-hydroxylating), rxn02125; EC 1.14.12.12
3. NAD + cis-1,2-Dihydronaphthalene-1,2-diol => NADH + H+ + 1,2-Naphthalenediol
  cis-1,2-dihydronaphthalene-1,2-diol:NAD+ 1,2-oxidoreductase, rxn02877; EC 1.3.1.29
4. O2 + 1,2-Naphthalenediol => H+ + 2-Hydroxychromene-2-carboxylate
  naphthalene-1,2-diol:oxygen oxidoreductase, rxn02878; EC 1.13.11.-, 1.13.11.56
5. Pyruvate + Salicylaldehyde <=> H2O + trans-O-Hydroxybenzylidenepyruvate
  (3E)-4-(2-hydroxyphenyl)-2-oxobut-3-enoate hydro-lyase, rxn03484; EC 4.1.2.45, 4.2.1.-; dG'0 -2.1 +/- 0.5 kcal/mol (eQuilibrator)
6. trans-O-Hydroxybenzylidenepyruvate => 2-Hydroxychromene-2-carboxylate
  2-hydroxy-2H-chromene-2-carboxylate---(3E)-4-(2-hydroxyphenyl)-2-oxobut-3-enoate isomerase, rxn03485; EC 5.3.99.-, 5.99.1.4

Classes: Naphthalene Degradation; Aromatic Compound Degradation; Degradation/Utilization/Assimilation

Contained in: naphthalene degradation to acetyl-CoA; superpathway of aromatic compound degradation via 2-hydroxypentadienoate